Fhip2b mouse PMID:31862898
GO-CAM causal activity model. Organism: Mus musculus.

Activities:
1. activity of Fhip2b [mutant phenotype: PMID 31862898]
   is causally upstream of or within gene expression [mutant phenotype: PMID 31862898]

Gene products: Fhip2b